A compound

Properties:
* Formula: C19H24O3
* Exact mass: 300.1725
* Mol weight: 300.3921

Classification:
* Lipids > ST  Sterol lipids > ST02 Steroids > ST0202 C19 steroids (androgens) and derivatives

Name of this compound: Testolactone
KEGG compound C02197
Also called: 13-Hydroxy-3-oxo-13,17-secoandrosta-1,4-dien-17-oic acid delta-lactone

Comment:
* Same as: D00153

Cross-references:
* CAS: 968-93-4
* PubChem: 5265
* ChEBI: 9460
* LIPIDMAPS: LMST02020084
* NIKKAJI: J7.201J
